A KEGG ortholog group

[Diseases]
* Distal hereditary motor neuropathies (H00856)

[Functional classification]
* KEGG Orthology (KO) > Brite Hierarchies > Protein families: genetic information processing > Ubiquitin system
* Ubiquitin system > Ubiquitin ligases (E3) > Multi subunit type E3 > SCF complex > Target recognizing subunit (F-box)

Name of this ortholog: F-box protein 38
KEGG ortholog K10313
Symbol: FBXO38, MOKA

[Genes in model organisms]
* Homo sapiens (human): FBXO38
* Mus musculus (house mouse): Fbxo38
* Rattus norvegicus (rat): Fbxo38
* Danio rerio (zebrafish): fbxo38

[References]
* Smaldone S et al. Identification of MoKA, a novel F-box protein that modulates Kruppel-like transcription factor 7 activity. Mol Cell Biol 24:1058-69 (2004) PMID:14729953
